A compound

Properties
  Formula: C9H16N2O5Se
  Exact mass: 312.0224
  Mol weight: 311.20

Reactions
  (5-L-Glutamyl)-peptide + Se-Methyl-L-selenocysteine <=> Peptide + this compound (R04935, EC 2.3.2.2)

Pathways
  Selenocompound metabolism (map00450)

Name of this compound: gamma-Glutamyl-Se-methylselenocysteine
KEGG compound C05695
Also called: 5-L-Glutamyl-Se-methylselenocysteine

Cross-references
  PubChem: 8002
  ChEBI: 28776
  J-GLOBAL: J948.875H
